Organism: Listeriaceae
Source: RegPrecise 3
Regulator type: Transcription factor
Regulation mode: repressor
Genomes: Listeria monocytogenes EGD-e (8 genes); Listeria innocua Clip11262 (8 genes); Listeria welshimeri serovar 6b str. SLCC5334 (8 genes); Listeria seeligeri serovar 1/2b str. SLCC3954 (8 genes)
Most common sites: TAAATCGTAATCATTACGAAAAA, TAATTCGAAGTAATTACGATTTA, TAAATCGGAATGATTATTATTTA, TAAATCGTAATTGCTACGATTAG, TAAACAAGAACAATTTCGATTTA, CAAATAAGAATGATTACGTTTTG

Regulated gene orthologs, most conserved first:
- znuA (Zinc ABC transporter, periplasmic-binding protein ZnuA): 4 of 4 genomes (lmo0153, lin0191, lwe0129, lse_0133)
- znuC (Zinc ABC transporter, ATP-binding protein ZnuC): 4 of 4 genomes (lmo0154, lin0192, lwe0130, lse_0134)
- znuB (Zinc ABC transporter, inner membrane permease protein ZnuB): 4 of 4 genomes (lmo0155, lin0193, lwe0131, lse_0135)
- znuA2 (Zinc ABC transporter, periplasmic-binding protein ZnuA): 4 of 4 genomes (lmo1671, lin1779, lwe1689, lse_1639)
- znuC2 (Zinc ABC transporter, ATP-binding protein ZnuC): 4 of 4 genomes (lmo1447, lin1485, lwe1463, lse_1365)
- znuB2 (Zinc ABC transporter, inner membrane permease protein ZnuB): 4 of 4 genomes (lmo1446, lin1484, lwe1462, lse_1364)
- zur (Zinc homeostasis transcriptional regulator Zur, Fur family): 4 of 4 genomes (lmo1445, lin1483, lwe1461, lse_1363)
- rpsN2 (SSU ribosomal protein S14p): 4 of 4 genomes (lmo1882, lin1995, lwe1901, lse_1865)

Regulog: Zur - Listeriaceae
Biological process: Zinc homeostasis
Effector: Zinc ion, (Zn2+)
Regulator family: FUR
